Pathway figure: Pyroptosis in endometritis: Molecular mechanisms, pathogenic roles, and therapeutic opportunities
Paper: Pyroptosis in endometritis: Molecular mechanisms, pathogenic roles, and therapeutic opportunities. Yongyan Lu, et al. iScience. 2026 May 15;29(5). PMC13185782, F2
Text mining of the figure suggests these Homo sapiens genes: GSDMD, NLRP3, IL18

Caption: Schematic of the noncanonical pyroptosis pathwayUpon entering the cytosol, LPS derived from Gram-negative bacteria directly induces the autoactivation of caspase-4/5 in humans or caspase-11 in mice, leading to the cleavage of GSDMD and the release of its pore-forming N-terminal fragment (N-GSDMD). Oligomerized N-GSDMD inserts into the plasma membrane to form transmembrane pores, triggering lytic and proinflammatory pyroptotic cell death. The resulting membrane permeabilization drives K+ efflux and other ionic fluxes, which secondarily activate the NLRP3-ASC-pro-caspase-1 complex. Activated caspase-1 subsequently processes pro-IL-1β and pro-IL-18 into their mature forms, thus amplifying the canonical inflammasome pathway. Although this pathway initiates independently of the inflammasome assembly, it converges with the canonical pathway at downstream signaling steps. The figure was created with BioRender.com.LPS, lipopolysaccharide; GSDMD, gasdermin D
